Possible Homo sapiens genes, matched automatically to the figure's text: CPM, ACSS1, ALDH3B1, ENO1, G6PC2, LDHB, PCK2, PFKFB1, PDHA1, PGM2

Caption: KEGG pathway analysis of glycolysis and gluconeogenesis. (A) Enzymes in red have increased expression in the opioid specimens compared to the naïve. Expression of the enzymes in blue is decreased. Values are log2-transformed fold-change values between the opioid specimens compared with the naïve specimens. (B) Boxplots representing the mRNA expression of selected members of glycolysis (ACSS1: acyl-CoA synthetase short chain family member 1; ALDH3B1: aldehyde dehydrogenase 3 family member B1; ENO1: enolase 1; G6PC2: glucose-6-phosphatase catalytic subunit 2; LDHB: lactate dehydrogenase B; PCK2: phosphoenolpyruvate carboxykinase 2; PDHA1: pyruvate dehydrogenase E1 alpha 1 subunit; PFKFB1: 6-phosphofructo-2-kinase/fructose-2,6-biphosphatase 1; PGM2: phosphoglucomutase 2). * indicates that the gene is significantly regulated between the 2 groups (p < 0.05)
Paper: Extended Opioid Exposure Modulates the Molecular Metabolism of Clear Cell Renal Cell Carcinoma. Mamatha Garige, et al. Life (Basel). 2023 May;13(5). PMC10222048, F3
Pathway figure: KEGG pathway analysis of glycolysis and gluconeogenesis
